Relations of Homo sapiens PDE6G in Comparative Toxicogenomics Database, through Pathway Commons

PDE6G is affected by 4,4'-sulfonyldiphenol [PMID 31601247]; aflatoxin B1 [PMID 30157460]; amiodarone [PMID 19774075]; aristolochic acid A [PMID 33212167]; benzo[a]pyrene [PMID 27901495]; butanal [PMID 26079696]; cisplatin [PMID 27392435].